DNA polymerase alpha-primase complex
Mus musculus, CORUM

Functions: DNA replication; nucleus
Purification: affinity chromatography technologies
Reference: PMID 2383257

Subunits (4):
- Pola1 (polymerase (DNA directed), alpha 1): DNA polymerase alpha catalytic subunit
- Pola2 (polymerase (DNA directed), alpha 2): DNA polymerase alpha subunit B
- Prim1 (DNA primase, p49 subunit): DNA primase small subunit
- Prim2 (DNA primase, p58 subunit): DNA primase large subunit
